Pathway figure: Multiple omics revealed the growth-promoting mechanism of Bacillus velezensis strains on ramie
Paper: Multiple omics revealed the growth-promoting mechanism of Bacillus velezensis strains on ramie. Xin Wang, et al. Front Plant Sci. 2024;15:1367862. PMC11004232, F6
Text mining of the figure suggests these Homo sapiens genes: MTG1, RREB1, NTM, PAEP, PREP, PTPN22, CISH

Caption: Plant metabolomic analysis of ramie treated with B. velezensis. The structural formulas of 7 DEMs are shown, along with the metabolic pathway map of differential marker metabolites. UDP-Glucose: uridine diphosphate glucose.
